Type: protein
Organism: Homo sapiens

Targets:
1. [this protein] up-regulates TP53 by binding. PMID 24462112
2. [this protein] up-regulates the quantity of L-glutamate(1-) (small molecule) by chemical modification. PMID 6698284
3. [this protein] up-regulates the quantity of guanosine 5'-monophosphate (small molecule) by chemical modification. PMID 6698284
4. [this protein] down-regulates the quantity of 5'-xanthylic acid (small molecule) by chemical modification. PMID 6698284
5. [this protein] down-regulates the quantity of L-glutamine zwitterion (small molecule) by chemical modification. PMID 6698284

Regulator: GMPS
Identifier: P49915
Protein name: GMP synthase [glutamine-hydrolyzing]